SynGO synapse annotation of Adgrb3
Organism: Mus musculus
Type: Gene Ontology causal activity model
Rationale: Postembedding immunogold EM images of endogenous C1ql1 in adult WT mouse cerebellum show the localization of the protein in the synaptic cleft between climbing fiber terminals and Purkinye cell spines. 20/4/2018 Pim - Based on the known transmembrane topology of the protein, the "integral component of ... membrane" term was chosen.. Experimental description: Postembedding immunogold EM images of endogenous Bai3 in adult WT mouse cerebellum. Legend to Fig. 3C, p. 321
Gene products: Adgrb3

Annotated activities:
1. activity of Adgrb3 [electron microscopy, immunodetection assay: PMID 25611509]
   occurs in: postsynaptic density membrane (part of cerebellar climbing fiber to Purkinje cell synapse) [PMID 25611509]